Type: chemical
Organism: Homo sapiens

Targets:
- [this chemical] down-regulates the activity of HTR1A by chemical inhibition. PMID 9760039

Regulator: Tiospirone
Identifier: CID:55752